Darolutamide (JAN/USAN/INN)
KEGG drug D11045
Also called: Nebeqa (TN)

[Properties]
* Formula: C19H19ClN6O2
* Exact mass: 398.1258
* Mol weight: 398.84

[Efficacy]
* Antineoplastic, Androgen receptor antagonist

[Diseases]
* Prostate cancer

[Targets]
* NR3C4 (AR)

[Pathways of the targets]
* Pathways in cancer (hsa05200)
* Chemical carcinogenesis - receptor activation (hsa05207)
* Prostate cancer (hsa05215)

[Networks]
* Prostate cancer (nt06272)

[Class]
* Antineoplastic
* DG01591  Androgen receptor antagonist
* DG01624  Flutamide-type antiandrogen

[Classification]
* Anatomical Therapeutic Chemical (ATC) classification > L ANTINEOPLASTIC AND IMMUNOMODULATING AGENTS > L02 ENDOCRINE THERAPY > L02B HORMONE ANTAGONISTS AND RELATED AGENTS > L02BB Anti-androgens > L02BB06 Darolutamide
* USP drug classification > Antineoplastics > Antiandrogens > Darolutamide
* Therapeutic category of drugs in Japan > 4  Agents affecting cellular function > 42  Antineoplastics > 429  Miscellaneous > 4291  Other Antitumors
* Drug groups > Antineoplastic > DG01591  Androgen receptor antagonist > DG01624  Flutamide-type antiandrogen
* Drug classes > Antineoplastic > DG01591  Androgen receptor antagonist
* Target-based classification of drugs > Nuclear receptors > Estrogen like receptors > 3-Ketosteroid receptor > NR3C4 (AR)
* New drug approvals in the USA [br08319.html] > New molecular entities and new therapeutic biological products
* New drug approvals in Europe [br08329.html] > European public assessment reports (EPAR) authorised medicine
* New drug approvals in Japan [br08318.html] > Drugs with new active ingredients
* New drug approvals in the USA, Europe and Japan [br08328.html] > Approval dates by FDA, EMA and PMDA

[Comment]
* Therapeutic category: 4291
* ATC code: L02BB06
* Product: D11045<JP/US>

[Cross-references]
* CAS: 1297538-32-9
* PubChem: 363669758
